Organism: Acinetobacter baylyi (strain ATCC 33305 / BD413 / ADP1)

Sub-pathway: iminoaspartate from L-aspartate (dehydrogenase route)
Step 1 of 1: L-aspartate dehydrogenase, gene nadX (ACIAD0997), UniProt Q6FDH0, EC 1.4.1.21
  L-aspartate + NADP(+) + H2O = oxaloacetate + NH4(+) + NADPH + H(+) [RHEA:11784]
  L-aspartate + NAD(+) + H2O = oxaloacetate + NH4(+) + NADH + H(+) [RHEA:11788]
  Evidence for the pathway: by sequence model

Sub-pathway: iminoaspartate from L-aspartate (oxidase route)
Step 1 of 1: L-aspartate oxidase, gene nadB (ACIAD2587), UniProt Q6F9B6, EC 1.4.3.16
  L-aspartate + O2 => iminosuccinate + H2O2 [RHEA:25876]
  Cofactors: FAD
  Location: Cytoplasm
  Evidence for the pathway: curator inference (PMID:20926389)

Sub-pathway: nicotinamide D-ribonucleotide from 5-phospho-alpha-D-ribose 1-diphosphate and nicotinamide
Step 1 of 1: Nicotinamide phosphoribosyltransferase, gene nadV (ACIAD0963), UniProt Q6FDK2, EC 2.4.2.12
  5-phospho-alpha-D-ribose 1-diphosphate + nicotinamide + H(+) => beta-nicotinamide D-ribonucleotide + diphosphate [RHEA:16149] PMID:20926389
  Regulation: 10-fold more active in the presence of saturating ATP.
  Evidence for the pathway: experimental (PMID:20926389)

Sub-pathway: NAD(+) from nicotinamide D-ribonucleotide
Step 1 of 1: Nicotinamide/nicotinic acid mononucleotide adenylyltransferase, gene nadM (ACIAD2606), UniProt Q6F999, EC 2.7.7.1, 2.7.7.18
  beta-nicotinamide D-ribonucleotide + ATP + H(+) => diphosphate + NAD(+) [RHEA:21360] PMID:20926389
  nicotinate beta-D-ribonucleotide + ATP + H(+) => deamido-NAD(+) + diphosphate [RHEA:22860] PMID:20926389
  Evidence for the pathway: experimental (PMID:20926389)

Sub-pathway: nicotinate D-ribonucleotide from nicotinate
Step 1 of 1: Nicotinate phosphoribosyltransferase, gene pncB (ACIAD3562), UniProt Q6F6W1, EC 6.3.4.21
  5-phospho-alpha-D-ribose 1-diphosphate + nicotinate + ATP + H2O => nicotinate beta-D-ribonucleotide + ADP + phosphate + diphosphate [RHEA:36163] PMID:20926389
  Regulation: 100-fold more active in the presence of saturating ATP.
  Evidence for the pathway: experimental (PMID:20926389)

Sub-pathway: deamido-NAD(+) from nicotinate D-ribonucleotide
Step 1 of 1: Nicotinamide/nicotinic acid mononucleotide adenylyltransferase, gene nadM (ACIAD2606), UniProt Q6F999, EC 2.7.7.1, 2.7.7.18
  beta-nicotinamide D-ribonucleotide + ATP + H(+) => diphosphate + NAD(+) [RHEA:21360] PMID:20926389
  nicotinate beta-D-ribonucleotide + ATP + H(+) => deamido-NAD(+) + diphosphate [RHEA:22860] PMID:20926389
  Evidence for the pathway: experimental (PMID:20926389)

Sub-pathway: NAD(+) from deamido-NAD(+) (L-Gln route)
Step 1 of 1: Glutamine-dependent NAD(+) synthetase, gene nadE (ACIAD2888), UniProt Q6F8K4, EC 6.3.5.1
  deamido-NAD(+) + L-glutamine + ATP + H2O => L-glutamate + AMP + diphosphate + NAD(+) + H(+) [RHEA:24384] PMID:20926389
  Function: Catalyzes the ATP-dependent amidation of deamido-NAD to form NAD. Uses L-glutamine as a nitrogen source (PubMed:20926389). In vitro, can also use ammonia as donor with comparable specific activity, but cannot use nicotinate mononucleotide (NaMN) as substrate (PubMed:20926389).
  Evidence for the pathway: experimental (PMID:20926389)

Pathway: NAD(+) biosynthesis (cofactor biosynthesis) in Acinetobacter baylyi (strain ATCC 33305 / BD413 / ADP1).
